Sex differences in CRF1 receptors in LC
Sex Differences in Risk and Resilience: Stress Effects on the Neural Substrates of Emotion and Motivation. Cara L. Wellman, et al. J Neurosci. 2018 Oct 31;38(44):9423-9432. PMC6209838, Figure 1

Sex differences in CRF1 receptors in LC. A, In females, CRF1 receptors bind to Gs and signal more through the cAMP-PKA pathway, but they do not internalize following stress and CRF overexpression, leading to a large LC response to CRF. B, In males, CRF1 receptors in LC internalize following stress and CRF overexpression, resulting in a smaller response to CRF. Adapted with permission from ).

Candidate Homo sapiens genes, from OCR of the figure and alias matching: GNAS, PRKAR2B, PRKAR1B, PRKAR2A, LARGE1, GNAL, PRKAR1A, PRKACG, PRKACA, PRKACB
